LINC00229 (Homo sapiens): relations recorded in Comparative Toxicogenomics Database

LINC00229 is affected by Aflatoxin B2 alpha [PMID 30157460]; aflatoxin B1 [PMID 30157460]; benzo[a]pyrene [PMID 30157460]; benzo[e]pyrene [PMID 30157460].